Glycine biosynthesis in Lysinibacillus sphaericus (strain C3-41)

Class: Amino-acid biosynthesis

Sub-pathway: glycine from L-serine
Step 1 of 1: Serine hydroxymethyltransferase, gene glyA (Bsph_1005), UniProt B1HM45, EC 2.1.2.1
  (6R)-5,10-methylene-5,6,7,8-tetrahydrofolate + glycine + H2O = (6S)-5,6,7,8-tetrahydrofolate + L-serine [RHEA:15481]
  Cofactors: pyridoxal 5'-phosphate
  Location: Cytoplasm
  Evidence for the pathway: by sequence model
